nansa (ZFIN:ZDB-GENE-030131-1500)
GO-CAM causal activity model. Organism: Danio rerio.

Annotated activities:
- nansa acts causally upstream of or within embryonic skeletal system development [mutant phenotype: PMID 27213289]